cusR regulon
Escherichia coli K-12 MG1655, CoryneRegNet 7

Regulator gene: b0571, DNA-binding transcriptional activator CusR

Activated targets (12):
Operon starting at b0432
  - cyoA (b0432), cytochrome bo3 subunit 2: site ATCCCAAACTTTTATT, experimental (RegulonDB)
  - cyoD (b0429), cytochrome bo3 subunit 4: experimental (RegulonDB)
  - cyoB (b0431), cytochrome bo3 subunit 1: experimental (RegulonDB)
  - cyoC (b0430), cytochrome bo3 subunit 3: experimental (RegulonDB)
  - cyoE (b0428), heme O synthase: experimental (RegulonDB)
Operon starting at b0572
  - cusC (b0572), copper/silver export system outer membrane channel: site ATGACAAAATTGTCAT, experimental (RegulonDB)
  - cusB (b0574), copper/silver export system membrane fusion protein: experimental (RegulonDB)
  - cusA (b0575), copper/silver export system RND permease: experimental (RegulonDB)
  - cusF (b0573), copper/silver export system periplasmic binding protein: experimental (RegulonDB)
Operon starting at b0571
  - cusS (b0570), sensor histidine kinase CusS: experimental (RegulonDB)
  - cusR (b0571), DNA-binding transcriptional activator CusR: site ATGACAATTTTGTCAT, experimental (RegulonDB)
- yedX (b1970), hydroxyisourate hydrolase/transthyretin-related protein: site ATTACAAAATTGTAAT, experimental (RegulonDB)
